PIWIL2 (Homo sapiens): relations recorded in Comparative Toxicogenomics Database
This database curates links between chemicals and genes. Its gene-to-gene pairs are inferred by rule, often only because both genes are linked to the same chemical, so the cited papers may not show a direct effect.

PIWIL2 has its expression controlled by PIWIL2-DT [PMID 33656867]; TGFB1 [PMID 30165855].
PIWIL2 is affected by 17beta-estradiol [PMID 30165855]; 2,3,7,8-tetrachlorodibenzodioxine [PMID 21296121]; BKM120 [PMID 36139627]; Delta(9)-tetrahydrocannabinol [PMID 29691375]; N(alpha)-methyl-L-tryptophan [PMID 31054353]; acrylamide [PMID 32763439]; aflatoxin B1 [PMID 30157460]; butanal [PMID 26079696]; crocidolite asbestos [PMID 29523930]; methotrexate [PMID 24449571]; propanal [PMID 26079696]; sodium dodecyl sulfate [PMID 31734321]; sotorasib [PMID 36139627]; trametinib [PMID 36139627]; tris(2-butoxyethyl) phosphate [PMID 29024780]; urethane [PMID 28818685].